# Fatty acid synthase complex
Organism: Sus scrofa
Complex Portal accession: CPX-26630
Also called: FAS complex; Type I fatty acid synthase complex
Assembly: Homodimer

Catalyzes the synthesis of the 16-carbon saturated fatty acid palmitate from acetyl-Coenzyme A (acetyl-CoA) and malonyl-CoA, in the presence of NADPH. Complex is a key component in de novo lipogenesis (DNL), a process essential in mammals to produce fatty acids for membrane formation, energy storage, cell signalling and protein modifications.

Properties: Homodimeric FASN is arranged in a head-to-tail fashion, and is a type I megasynthase that has seven catalytic domains and a flexibly tethered acyl carrier protein (ACP) domain that shuttles reaction intermediates between active sites for fatty acid biosynthesis. It is thought that an asymmetric conformational arrangement of FASN drives asynchronous synthesis of palmitate across the dimer, which can subsequently be passed between the ACP and thereby, the reaction chambers.

Gene Ontology: fatty-acyl-CoA biosynthetic process (GO:0046949); 3-oxoacyl-[acyl-carrier-protein] reductase (NADPH) activity (GO:0004316); fatty acid synthase activity (GO:0004312); cytosol (GO:0005829); fatty acid synthase complex (GO:0005835)

Components:
- FASN (UniProt A5YV76), 2 copies
- NADPH (CHEBI:16474), 4 copies

EC: 2.3.1.38, 2.3.1.39, 3.1.2.14, 2.3.1.85, 1.1.1.100, 1.3.1.39, 2.3.1.41, 4.2.1.59
Rhea reactions: RHEA:41812, RHEA:41832, RHEA:41912, RHEA:41880, RHEA:41896, RHEA:41848, RHEA:41928, RHEA:41864, RHEA:41908, RHEA:41876, RHEA:41924, RHEA:41828, RHEA:41860, RHEA:41808, RHEA:41844, RHEA:22836, RHEA:22564, RHEA:13097, RHEA:17397, RHEA:41888, RHEA:41840, RHEA:41920, RHEA:41824, RHEA:41904, RHEA:41872, RHEA:41800, RHEA:41856, RHEA:41804, RHEA:41892, RHEA:41868, RHEA:41900, RHEA:30123, RHEA:41852, RHEA:41792, RHEA:41788, RHEA:41836, RHEA:41916, RHEA:41932, RHEA:41884, RHEA:41820
Evidence: physical interaction evidence used in manual assertion (ECO:0000353); wwpdb:2VZ9
References: PMID 39979457, PMID 18772430